Organism: Mus musculus

Components:
S100a8 (Protein S100-A8, UniProt P27005)
Nos2 (Nitric oxide synthase, inducible, UniProt P29477)
S100a9 (Protein S100-A9, UniProt P31725)

EC: 1.14.13.39
Rhea reactions: RHEA:19897
Evidence: biological system reconstruction evidence based on orthology evidence used in manual assertion (ECO:0005544)
References: PMID 25417112

Complex: iNOS-S100A8/A9 complex
Complex Portal accession: CPX-53

Stimulus-inducible, S-nitrosylase complex which S-nitrosylates cysteine residues in target proteins, a principal mechanism of nitric oxide (NO)-mediated signal transduction. S100A9 acts both as an adaptor linking NOS2 to its target via protein-protein interaction and as a transnitrosylase that transfers the nitric oxide moiety from NOS2 to its target, via its own S-nitrosylated Cys-3. S100A8 interacts with the target and dictates site-specificity of the S-nitrosylase complex by [I/L]-X-C-X2-[D/E] motif recognition. S100A8 binding induces a conformational change in the target protein and restricts transfer of NO from S100A9 to the motif-associated cysteine. Stimulated by oxidised LDL (CHEBI:60151) and interferon-gamma.

Gene Ontology: nitric oxide mediated signal transduction (GO:0007263); peptidyl-cysteine S-nitrosylase activity (GO:0035605); iNOS-S100A8/A9 complex (GO:1990657); nitric oxide binding (GO:0070026)